sodium p-perfluorous nonenoxybenzene sulfonate
Rattus norvegicus, Comparative Toxicogenomics Database, MeSH C000723136

Sodium p-perfluorous nonenoxybenzene sulfonate results in increased expression of mRNA:
- Cdkn1a, Cxcl1, CXCL8, Il1b, Il6, Mmp1, Mmp3, Tp53 (PMID 37059347)

Sodium p-perfluorous nonenoxybenzene sulfonate results in increased expression of protein:
- Bcl2, Cdkn1a, H2ax (PMID 37059347)

Sodium p-perfluorous nonenoxybenzene sulfonate results in decreased expression of mRNA:
- Ccnd1, Ccne1 (PMID 37059347)

Sodium p-perfluorous nonenoxybenzene sulfonate results in decreased expression of protein:
- Ccnd1, Ccne1 (PMID 37059347)

Sodium p-perfluorous nonenoxybenzene sulfonate results in increased secretion of protein:
- Il1b, Il6 (PMID 37059347)

Sodium p-perfluorous nonenoxybenzene sulfonate results in increased activity of protein:
- Glb1 (PMID 37059347)

Sodium p-perfluorous nonenoxybenzene sulfonate results in decreased phosphorylation of protein:
- Rb1 (PMID 37059347)

Sodium p-perfluorous nonenoxybenzene sulfonate affects the localization of protein:
- Tp53 (PMID 37059347)

Interactions in context:
- sodium p-perfluorous nonenoxybenzene sulfonate results in increased expression of and results in increased phosphorylation of TP53 protein (PMID 37059347)

Effects on cell and tissue processes:
- sodium p-perfluorous nonenoxybenzene sulfonate results in decreased cell population proliferation, in Pituitary Gland, Cell Line (PMID 37059347)
- sodium p-perfluorous nonenoxybenzene sulfonate results in decreased cellular metabolic process, in Pituitary Gland, Cell Line (PMID 37059347)
- sodium p-perfluorous nonenoxybenzene sulfonate results in increased cellular senescence, in Pituitary Gland, Cell Line (PMID 37059347)
- [sodium p-perfluorous nonenoxybenzene sulfonate results in increased cellular senescence] which results in increased activity of GLB1 protein, in Pituitary Gland, Cell Line (PMID 37059347)
- sodium p-perfluorous nonenoxybenzene sulfonate affects mitotic cell cycle process, in Pituitary Gland, Cell Line (PMID 37059347)
- [sodium p-perfluorous nonenoxybenzene sulfonate affects mitotic cell cycle process] which results in decreased mitotic S phase, in Pituitary Gland, Cell Line (PMID 37059347)
- [sodium p-perfluorous nonenoxybenzene sulfonate affects mitotic cell cycle process] which results in increased mitotic G1 phase, in Pituitary Gland, Cell Line (PMID 37059347)
- sodium p-perfluorous nonenoxybenzene sulfonate affects reactive oxygen species metabolic process, in Pituitary Gland, Cell Line (PMID 37059347)
- [sodium p-perfluorous nonenoxybenzene sulfonate affects reactive oxygen species metabolic process] which results in decreased abundance of Reactive Oxygen Species, in Pituitary Gland, Cell Line (PMID 37059347)
- sodium p-perfluorous nonenoxybenzene sulfonate affects regulation of mitochondrial membrane potential, in Pituitary Gland, Cell Line, Mitochondria (PMID 37059347)
